Gene Expression Profile Analysis of Type 2 Diabetic Mouse Liver
Gene Expression Profile Analysis of Type 2 Diabetic Mouse Liver. Fang Zhang, et al. PLoS One. 2013;8(3):e57766. PMC3585940, F5

The gene nodes and their interactions were obtained from literatures, and the alteration of gene expression was from . Orange arrows indicate the metabolic flux of glucose and fatty acid. Purple arrows indicate the interaction between different metabolic processes and the indicated signaling pathway. Red arrows show that the indicated process and pathway are expected to be upregulated in diabetic mouse liver based on the detected mRNA levels. Red and gray circles labeled on each gene indicate the genes are upregulated and unaffected in diabetic mouse liver respectively. CD36, fatty acid translocase; GLUT2, glucose transporter 2.

Candidate Homo sapiens genes, from OCR of the figure and alias matching: CD36, PPARA, ELOVL6, GCK, CPT1A, CPT2, EHHADH, PKLR, PYGL, FBP1, PCK1, FAS
Candidate Mus musculus genes, from OCR of the figure and alias matching: Cd36, Ppara, Scd1, Elovl6, Hk, Gck, Cpt1a, Pfkm, Cpt2, Ehhadh, pk, Pklr, gp, Pygl, Fbp1, Fas, Acly
